Occurrence, Cytoplasmic vacuolization (kupffer cell) leads to Formation, Mallory body
Key event relationship 858, AOP-Wiki
Upstream event: Occurrence, Cytoplasmic vacuolization (kupffer cell)
Downstream event: Formation, Mallory body

Part of:
- Phospholipase A2 (LPLA2) inhibitors leading to hepatotoxicity (AOP 130)